The HUSH2 complex mediates epigenetic repression of interferon-stimulated genes. (Human).
GO-CAM causal activity model. Organism: Homo sapiens.

Activities in causal order:
1. DNA-binding transcription repressor activity, RNA polymerase II-specific, enabled by IRF2 [GO_REF:0000024]
   input: IFIH1 [PMID 39013473]
   occurs in: chromatin [PMID 39013473]
   part of: negative regulation of transcription by RNA polymerase II (part of negative regulation of type I interferon production) [PMID 7507207]
   directly positively regulates (+) step 2 (TASOR2 protein-macromolecule adaptor activity) [GO_REF:0000024]
2. protein-macromolecule adaptor activity, enabled by TASOR2 (part of HUSH2 complex) [PMID 39013473]
   occurs in: chromatin [PMID 39013473]
   part of: negative regulation of gene expression, epigenetic (part of negative regulation of type I interferon production) [PMID 39013473]
   indirectly negatively regulates (-) step 3 (IFIH1 pattern recognition receptor activity) [PMID 39013473]
3. pattern recognition receptor activity, enabled by IFIH1 [PMID 23273991]
   input: double-stranded RNA [PMID 23273991]
   occurs in: cytoplasm [PMID 11805321]
   part of: innate immune response [PMID 21616437]

Gene products: IFIH1, IRF2, TASOR2